Drug: Dalteparin sodium (JAN/USP/INN)
KEGG drug D03353
Also called: Ardeparin sodium; Fragmin (TN)

[Efficacy]
Anticoagulant, Antithrombin III activator

[Diseases]
Deep vein thrombosis

[Targets]
SERPINC1 (AT3)

[Pathways of the targets]
Complement and coagulation cascades (hsa04610)

[Class]
Blood modifier agent
DG01950  Antithrombotic agent
DG01709  Heparin anticoagulant

[Classification]
Anatomical Therapeutic Chemical (ATC) classification > B BLOOD AND BLOOD FORMING ORGANS > B01 ANTITHROMBOTIC AGENTS > B01A ANTITHROMBOTIC AGENTS > B01AB Heparin group > B01AB04 Dalteparin
USP drug classification > Blood Products and Modifiers > Anticoagulants > Low Molecular Weight Heparins > Dalteparin
Therapeutic category of drugs in Japan > 3  Agents affecting metabolism > 33  Blood and body fluid agents > 333  Anticoagulants > 3334  Heparins
Drug groups > Blood modifier agent > DG01950  Antithrombotic agent > DG01709  Heparin anticoagulant > DG00150  Heparin
Target-based classification of drugs > Peptidases and inhibitors > Peptidase inhibitors > Serpin family > SERPINC1 (AT3)

[Comment]
Low molecular weight heparin (LMWH)
Therapeutic category: 3334
ATC code: B01AB04
Chemical structure group: DG00150
Product (DG00150): D02112<JP/US> D04427<JP> D03674<JP/US> D04977<JP> D03353<JP/US>

[Cross-references]
CAS: 9041-08-1
PubChem: 17397502
NIKKAJI: J209.198D
